Curated chemical-gene interactions, Comparative Toxicogenomics Database
Organism: Homo sapiens

The compound results in decreased activity of protein:
- DHFR (PMID 25418905)

Compound: Ceftriaxone (MeSH D002443)
